ARP7 (SGD:S000006238)
Organism: Saccharomyces cerevisiae S288C
Type: Gene Ontology causal activity model

Annotated activities:
- ARP7 acts in transcription elongation by RNA polymerase II [PMID 17081996]
- ARP7 acts in positive regulation of transcription by RNA polymerase II [PMID 9726966]
- ARP7 acts in nucleosome disassembly [PMID 16492771]
- ARP7 acts in chromatin remodeling [PMID 12183366]
Other statements:
- ARP7 (located in nucleus) [PMID 11011149]
- ARP7 (part of RSC-type complex) [PMID 10619019]
- ARP7 (part of SWI/SNF complex) [PMID 18644858]